B cell differentiation (SBML model, repository sybila/biodivine-boolean-models)

Publication: PMID 26751566

A dynamic model for the regulatory network that controls terminal B cell differentiation

Compartments: extracellular; cytosol

Species
- IL-4 [extracellular]: symbol S_1; fixed. Interleukin 4, produced by T cells
- Ag [extracellular]: symbol S_10; fixed. Extracellular antigen
- IL-2 [extracellular]: symbol S_18; fixed. Interleukin-2. Produced by T cells. Involved in Germinal Center maintenance and cell proliferation.
- IL-21 [extracellular]: symbol S_20; fixed. Interleukin 21, produced by T cells. Promotes terminal B cell differentiation to plasma cells.
- CD40L [extracellular]: symbol S_22; fixed. CD40 ligand
- Irf4 [cytosol]: symbol S_2; initial 0; levels 0-1. Interferon regulatory factor 4.
- STAT5 [cytosol]: symbol S_3; initial 0; levels 0-1. Signal transducer and activator of transcription 5
- NF-kB [cytosol]: symbol S_4; initial 0; levels 0-1. Transcription factor involved in signal transduction.
- CD40 [cytosol]: symbol S_5; initial 0; levels 0-1. Costimulatory receptor expressed on B cell surface. Mediates the direct contact between B and T cells.
- AID [cytosol]: symbol S_6; initial 0; levels 0-1. Single-stranded DNA-specific cytidine deaminase. Involved in somatic hypermutation, gene conversion, and class-switch recombination in B-lymphocytes.
- XBP1 [cytosol]: symbol S_7; initial 0; levels 0-1. X-box-binding protein 1. Functions as a transcription factor during endoplasmic reticulum stress by regulating the unfolded protein response. Involved in antibody production by plasma cells.
- BCR [cytosol]: symbol S_8; initial 0; levels 0-1. B cell receptor
- IL-21R [cytosol]: symbol S_9; initial 0; levels 0-1. Interleukin 21 receptor.
- IL-2R [cytosol]: symbol S_11; initial 0; levels 0-1. Interleukin 2 receptor
- IL-4R [cytosol]: symbol S_12; initial 0; levels 0-1. Interleukin 4 receptor
- Pax5 [cytosol]: symbol S_13; initial 0; levels 0-1. Paired box protein Pax-5. Transcription factor, plays a key role in B cell differentiation.
- STAT6 [cytosol]: symbol S_14; initial 0; levels 0-1. Signal transducer and activator of transcription 6
- ERK [cytosol]: symbol S_15; initial 0; levels 0-1. Serine/threonine kinase which acts as an essential component of the MAP kinase signal transduction pathway.
- STAT3 [cytosol]: symbol S_16; initial 0; levels 0-1. Signal transducer and activator of transcription 3
- Bcl6 [cytosol]: symbol S_17; initial 0; levels 0-1. B-cell CLL/lymphoma 6
- Blimp1 [cytosol]: symbol S_19; initial 0; levels 0-1. PR domain containing 1, with ZNF domain. Transcriptional repressor, drives the maturation of B-lymphocytes into Ig secreting cells.
- Bach2 [cytosol]: symbol S_21; initial 0; levels 0-1. BTB and CNC homology 1, basic leucine zipper transcription factor 2.Transcriptional regulator that acts as repressor or activator.

Logical rules
- Irf4 [cytosol]: level 1 if S_4 = 1 or S_19 = 1 and not (S_17 = 1) or S_2 = 1 and not (S_17 = 1); otherwise 0
   inputs: NF-kB [cytosol] (activates), Blimp1 [cytosol] (activates), Bcl6 [cytosol] (inhibits), Irf4 [cytosol] (activates)
   Irf4 is induced in response to CD40L signals, transduced by the node NF-kappaB. Irf4 regulates its own activation and is positively regulated by Blimp1 if its inhibitor Bcl6 is off.
- STAT5 [cytosol]: level 1 if S_11 = 1; otherwise 0
   inputs: IL-2R [cytosol] (activates)
   Activation of the IL-2R receptor by IL-2 induces STAT5 activation.
- NF-kB [cytosol]: level 1 if S_5 = 1; otherwise 0
   inputs: CD40 [cytosol] (activates)
   Activation of the CD40 receptor promotes the activation of the transcription factor NF-$\\kappa$B in response to CD40L stimulation.
- CD40 [cytosol]: level 1 if S_22 = 1; otherwise 0
   inputs: CD40L [extracellular] (activates)
   The CD40 node is activated by the input node CD40L simulating the direct contact of B with T cells mediated by the union of the CD40 receptor with its ligand CD40L.
- AID [cytosol]: level 1 if S_4 = 1 and S_13 = 1 and not (S_19 = 1) or S_14 = 1 and not (S_19 = 1); otherwise 0
   inputs: Blimp1 [cytosol] (inhibits), NF-kB [cytosol] (activates), STAT6 [cytosol] (activates), Pax5 [cytosol] (inhibits)
   AID node is positively regulated by the presence of Pax5 in response to CD40 and IL-4 signals, transduced by NF-kappaB and STAT6 respectively. AID is active only if its inhibitor Blimp1 is absent.
- XBP1 [cytosol]: level 1 if S_19 = 1 and not (S_13 = 1); otherwise 0
   inputs: Blimp1 [cytosol] (activates), Pax5 [cytosol] (inhibits)
   XBP1 is activated by Blimp1 if the suppressor Pax5 is absent.
- BCR [cytosol]: level 1 if S_10 = 1; otherwise 0
   inputs: Ag [extracellular] (activates)
   BCR is activated and translocated by the presence of extracellular antigen inducing a intracellular signaling response
- IL-21R [cytosol]: level 1 if S_20 = 1; otherwise 0
   inputs: IL-21 [extracellular] (activates)
   The IL-21R receptor is induced by IL-21, a signal required for differentiation toward plasma cells.
- IL-2R [cytosol]: level 1 if S_18 = 1; otherwise 0
   inputs: IL-2 [extracellular] (activates)
   The IL-2R node is induced by the input node IL-2, simulating the activation of the IL-2R receptor by IL-2 stimulation, a signal involved in differentiation of germinal center B cells.
- IL-4R [cytosol]: level 1 if S_1 = 1; otherwise 0
   inputs: IL-4 [extracellular] (activates)
   The IL-4 input node induces the IL-4R node simulating the activation of the IL-4R receptor activation by the cytokine IL-4 required for GC differentiation.
- Pax5 [cytosol]: level 1 if S_13 = 1 and (S_13 = 1 or not (S_2 = 1)) and not (S_15 = 1 or S_19 = 1) or not (S_19 = 1 or S_13 = 1 or S_15 = 1 or S_2 = 1); otherwise 0
   inputs: Blimp1 [cytosol] (inhibits), Pax5 [cytosol] (activates), ERK [cytosol] (inhibits), Irf4 [cytosol] (inhibits)
   Pax5 is maintained active by low levels of Irf4 and possibly by a positive regulatory circuit with Ebf1 that plays a key role during early B cell differentiation, included as a positive autoregulatory interaction. Pax5 is inhibited if Blimp1 or ERK are present.
- STAT6 [cytosol]: level 1 if S_12 = 1; otherwise 0
   inputs: IL-4R [cytosol] (activates)
   Activation of the IL-4R receptor induces STAT6 in response to IL-4 stimulation.
- ERK [cytosol]: level 1 if S_8 = 1; otherwise 0
   inputs: BCR [cytosol] (activates)
   BCR cross-linking promotes ERK activation after Ag stimulation.
- STAT3 [cytosol]: level 1 if S_9 = 1; otherwise 0
   inputs: IL-21R [cytosol] (activates)
   IL-21 signals are transduced by STAT3, represented in the model as a positive interaction of the IL-21R receptor with STAT3.
- Bcl6 [cytosol]: level 1 if S_17 = 1 and S_13 = 1 and not (S_2 = 1 or S_19 = 1 or S_15 = 1) or S_3 = 1 and not (S_2 = 1 or S_19 = 1 or S_15 = 1) or S_14 = 1 and not (S_2 = 1 or S_19 = 1 or S_15 = 1); otherwise 0
   inputs: Blimp1 [cytosol] (inhibits), STAT6 [cytosol] (activates), Pax5 [cytosol] (activates), Bcl6 [cytosol] (activates), STAT5 [cytosol] (activates), ERK [cytosol] (inhibits), Irf4 [cytosol] (inhibits)
   The node Bcl6 is induced in response to IL-2 and IL-4, transduced by STAT5 and STAT6 respectively. Its activation depends on the presence of Pax5, and on the mechanisms maintaining its own expression. Bcl6 node is repressed if either the nodes Blimp1, Irf4 or ERK are active.
- Blimp1 [cytosol]: level 1 if S_16 = 1 and not (S_13 = 1 or S_17 = 1 or S_21 = 1) or S_15 = 1 and not (S_13 = 1 or S_17 = 1 or S_21 = 1) or S_2 = 1 and (not (S_21 = 1) or not (S_13 = 1) or not (S_17 = 1)) and not (S_13 = 1 or S_17 = 1 or S_21 = 1); otherwise 0
   inputs: Bach2 [cytosol] (inhibits), Pax5 [cytosol] (inhibits), Bcl6 [cytosol] (inhibits), ERK [cytosol] (activates), STAT3 [cytosol] (activates), Irf4 [cytosol] (activates)
   Blimp1 is activated by Irf4 if all its inhibitors, Pax5, Bcl6 and Bach2 are inactive. Blimp1 is induced by Ag and IL-21 which are transduced by ERK and STAT3, respectively.
- Bach2 [cytosol]: level 1 if S_13 = 1 and not (S_19 = 1); otherwise 0
   inputs: Blimp1 [cytosol] (inhibits), Pax5 [cytosol] (activates)
   Bach2 node is activated if its positive regulator Pax5 is active and the suppressor Blimp1 is absent.